Monogalactosyldiacylglycerol (1-(9Z)-octadecenoyl,2-hexadecanoyl, 18:1(9Z)/16:0) (cpd30370) in ModelSEED biochemistry

Formed in:
- H2O + Digalactosyldiacylglycerol (1-(9Z)-octadecenoyl,2-hexadecanoyl, 18:1(9Z)/16:0) <=> Galactose + Monogalactosyldiacylglycerol (1-(9Z)-octadecenoyl,2-hexadecanoyl, 18:1(9Z)/16:0) (rxn34898)
- UDP-galactose + 1,2-Diacyl-sn-glycerol (1-(9Z)-octadecenoyl,2-hexadecanoyl, 18:1(9Z)/16:0) <=> UDP + H+ + Monogalactosyldiacylglycerol (1-(9Z)-octadecenoyl,2-hexadecanoyl, 18:1(9Z)/16:0) (rxn34975)
Consumed in:
- UDP-galactose + Monogalactosyldiacylglycerol (1-(9Z)-octadecenoyl,2-hexadecanoyl, 18:1(9Z)/16:0) <=> UDP + H+ + Digalactosyldiacylglycerol (1-(9Z)-octadecenoyl,2-hexadecanoyl, 18:1(9Z)/16:0) (rxn34914)
- 4 NADPH + O2 + Oxidizedferredoxin + Monogalactosyldiacylglycerol (1-(9Z)-octadecenoyl,2-hexadecanoyl, 18:1(9Z)/16:0) <=> 2 H2O + 4 NADP + Reducedferredoxin + Monogalactosyldiacylglycerol (1-(9Z)-octadecenoyl,2-(7Z)-hexadecenoyl, 18:1(9Z)/16:1(7Z)) (rxn34973)
- 4 NADPH + O2 + Oxidizedferredoxin + Monogalactosyldiacylglycerol (1-(9Z)-octadecenoyl,2-hexadecanoyl, 18:1(9Z)/16:0) <=> 2 H2O + 4 NADP + Reducedferredoxin + Monogalactosyldiacylglycerol (1-(9Z,12Z)-octadecadienoyl,2-hexadecanoyl, 18:2(9Z,12Z)/16:0) (rxn34988)